EXOSC4: pathway-derived functional interactions
Reactome functional interaction network. Organism: Homo sapiens.

- EXOSC4 acts on [catalysis] BMS1, DCAF13, DDX47, DDX49, DDX52, DHX37, EMG1, FBL, FCF1, HEATR1, IMP3, IMP4, KRR1, MPHOSPH10, NOC4L, NOL11, NOL6, NOP14, NOP56, NOP58, PDCD11, PWP2, RCL1, RPS14, RPS2, RPS6, RPS7, RPS9, RRP36, RRP7A, RRP9, SNU13, TBL3, UTP11, UTP14A, UTP15, UTP18, UTP20, UTP25, UTP3, UTP4, UTP6, WDR3, WDR36, WDR43, WDR46, WDR75.
- EXOSC4 inhibits (-) and is acted on by [activation, inhibition] ATF4.
- EXOSC4 is acted on by [activation, same complex, shared input] MTREX.
- EXOSC4 is acted on by [activation, same complex] EXOSC10, EXOSC5.
- EXOSC4 is functionally linked, without direction, to [same complex, shared input] DCP1A, DCP2, KHSRP, NCBP1, NCBP2, PABPN1, PAPOLG, PARN, RBM26, RBM27, RBM7, SRRT, TNPO1, XRN1, YTHDC1, YTHDC2, ZC3H18, ZC3H3, ZC3H4, ZCCHC8, ZFC3H1, ZFP36, ZFP36L1.
- EXOSC4 is functionally linked, without direction, to [same complex] C1D, DIS3, EXOSC1, EXOSC2, EXOSC3, EXOSC6, EXOSC7, EXOSC8, EXOSC9, HBS1L, MPHOSPH6, SKIC2, SKIC3, SKIC8, TENT4A, TENT4B, ZCCHC7.